Caption: Generalized flavonoid biosynthetic pathway showing the production of genistein from naringenin intermediate. PAL: phenylalanine ammonia-lyase; C4H: cinnamate 4-hydroxylase; 4CL: 4-coumarate-CoA ligase; CHS: chalcone synthase; CHR: chalcone reductase; CHI: chalcone isomerase; IFS: isoflavone synthase; FNS: flavone synthase; FLS: flavonol synthase; F3H: flavanone 3-hydroxylase; F3′H: flavanone 3′-hydroxylase; DFR: dihydroflavonol 4-reductase; LDOX: leucoanthocyanidin dioxygenase; UFGT: UDP-glucose: flavonoid-3-O-glycosyltransferase; and LAR: leucoanthocyanidin reductase (adapted from Ku et al., 2020) [].
Paper: Production of Genistein in Amaranthus tricolor var. tristis and Spinacia oleracea by Expression of Glycine max Isoflavone Synthase. Ashwini Malla, et al. Plants (Basel). 2021 Nov;10(11):2311. PMC8625718, F1
Pathway figure: Production of Genistein in Amaranthus tricolor var. tristis and Spinacia oleracea by Expression of Glycine max Isoflavone Synthase
